Organism: Serratia proteamaculans (strain 568)

Sub-pathway: D-glyceraldehyde 3-phosphate and pyruvate from D-galactonate
Step 1 of 3: D-galactonate dehydratase, gene dgoD (Spro_0044), UniProt A8G7R4, EC 4.2.1.6
  D-galactonate = 2-dehydro-3-deoxy-D-galactonate + H2O [RHEA:18649]
  Cofactors: Mg(2+)
  Function: Catalyzes the dehydration of D-galactonate to 2-keto-3-deoxy-D-galactonate.
  Evidence for the pathway: by sequence model

Pathway: D-galactonate degradation (carbohydrate acid metabolism) in Serratia proteamaculans (strain 568).
